MNXR186181: reaction in the MetaNetX namespace

Reaction: ACP + 2-oxo-3-(phosphooxy)propyl 8-methyl-3-oxodecanoate = an 8-methyl-3-oxodecanoyl-[acp] + dihydroxyacetone phosphate
Not balanced or not checked.
Compounds:
- ACP (MNXM740696; seedM:cpd11493)
- 2-oxo-3-(phosphooxy)propyl 8-methyl-3-oxodecanoate (MNXM819634; metacycM:CPD1UA-57), C14H23O8P, charge -2, SMILES CCC(C)CCCCC(=O)CC(=O)OCC(=O)COP(=O)([O-])[O-]
- an 8-methyl-3-oxodecanoyl-[acp] (MNXM744083; metacycM:a-3-oxo-8-methyl-decanoyl-acp), C25H43N3O10PS*2, charge -1, SMILES [*]N[C@@H](COP(=O)([O-])OCC(C)(C)[C@@H](O)C(=O)NCCC(=O)NCCSC(=O)CC(=O)CCCCC(C)CC)C([*])=O
- dihydroxyacetone phosphate (MNXM77; chebi:57642), C3H5O6P, charge -2, SMILES O=C(CO)COP(=O)([O-])[O-]

The same reaction in each source database:
- ModelSEED rxn45235: Glycerone-phosphate + a-3-oxo-8-methyl-decanoyl-acp = ACP + 2-oxo-3-(phosphooxy)propyl 8-methyl-3-oxodecanoate
